bioresmethrin
Aedes aegypti, Comparative Toxicogenomics Database, MeSH C002842

Interactions in context:
- PARA protein affects the susceptibility to bioresmethrin (PMID 29064635)
